ZBTB34 (Homo sapiens): relations recorded in Comparative Toxicogenomics Database
Gene-to-gene relations here were derived automatically, often by joining two papers through a shared chemical. They need not mean that one gene acts on the other.

ZBTB34 has its state changed by CXCL8 [PMID 25435355, 28238931]; HSPA1A [PMID 25435355, 31730894].
ZBTB34 is affected by 5-aza-2'-deoxycytidine [PMID 23300844]; CGP 52608 [PMID 28238834]; Copper [PMID 20971185]; FR900359 [PMID 37730182]; N(alpha)-methyl-L-tryptophan [PMID 31054353]; Resveratrol [PMID 23557933]; aflatoxin B1 [PMID 20106945, 27153756]; all-trans-retinoic acid [PMID 33167477]; aristolochic acid A [PMID 33212167]; benzo[a]pyrene [PMID 25435355, 26238291]; bisphenol A [PMID 31601247]; cadmium dichloride [PMID 26472689]; cisplatin [PMID 23300844]; cyclosporin A [PMID 20106945, 25562108]; doxorubicin [PMID 29803840]; ethyl methanesulfonate [PMID 23649840]; formaldehyde [PMID 20655997, 23649840]; methyl methanesulfonate [PMID 23649840]; paracetamol [PMID 22230336]; sodium arsenite [PMID 25493608]; testosterone [PMID 33359661]; urethane [PMID 28818685]; valproic acid [PMID 29154799].
ZBTB34 is in a complex with RORA.